The Lipid Electro-Pore (LEP) Family (TC 1.D.57)

Transporter Classification Database family. Class 1: Channels/Pores; subclass 1.D: Non-Ribosomally Synthesized Channels.

Molecular dynamics simulations were useful to study electroporation (EP) in atomic detail. The effects of pulsed electric fields on membranes were measured. Casciola et al. 2016 modeled conditions comparable to experiments using long (mus-ms) low intensity (~kV/cm) pulses, by studying the characteristics of pores formed in lipid bilayers maintained at a constant surface tension and subject to constant charge imbalance. This enabled the evaluation of structural (size) and electrical (conductance) properties of the pores formed. Simulations of EP of simple phosphatidylcholine bilayers in 1M NaCl showed that hydrophilic pores with stable radii (1-2.5 nm) formed under transmembrane voltages between 420 and 630 mV, allowing ionic conductances in the range of 6.4-29.5 nS. The authors proposed a continuum model of pore conductance (Casciola et al. 2016).